HSPD1P7 (Homo sapiens): relations recorded in Comparative Toxicogenomics Database

HSPD1P7 is affected by Arsenic [PMID 21291286].